TRGC1: innate immunity interactions
Curated in InnateDB. Organism: Homo sapiens.

- Complex of 3 interactors (physical association). surface plasmon resonance array, PMID 24076636; x-ray crystallography, PMID 24076636